Reaction: Dioleoylglycerol + UDP-galactose <-> UDP + 3-O-beta-D-Galactopyranosyl-sn-1,2-dioleoylglycerol (SABIO-RK)

Mycoplasma genitalium: Hexosyltransferases (EC 2.4.1), MG335.2 (Q9ZB73). Source: Expression and characterization of a Mycoplasma genitalium glycosyltransferase in membrane glycolipid biosynthesis: potential target against mycoplasma infections (PMID 21835921).
  Dioleoylglycerol + UDP-galactose => 3-O-beta-D-Galactopyranosyl-sn-1,2-dioleoylglycerol + UDP; rate law Michaelis-Menten; recombinant; pH 8, 35 °C; concentration(unknown compound) 5e-08 to 3.5e-07 M, concentration(UDP-galactose) 0 to 0.002 M, kcat 1.1 ± 0.06 s^-1, concentration(Dioleoylglycerol) 0.00125 M, kcat/Km(UDP-galactose) 5000 ± 1000 M^-1 s^-1, Km(UDP-galactose) 0.000234 ± 4.5e-05 M
  Dioleoylglycerol + UDP-galactose => UDP + 3-O-beta-D-Galactopyranosyl-sn-1,2-dioleoylglycerol; rate law Michaelis-Menten; recombinant; pH 8, 35 °C; concentration(Dioleoylglycerol) 0 to 0.04, Km(Dioleoylglycerol) 0.00027 ± 9e-05 M, kcat/Km(Dioleoylglycerol) 4000 ± 1000 M^-1 s^-1, concentration(unknown compound) 5e-08 to 3.5e-07 M, concentration(UDP-galactose) 0.001 M, kcat 1.13 ± 0.1 s^-1
  UDP-galactose + Dioleoylglycerol => UDP + 3-O-beta-D-Galactopyranosyl-sn-1,2-dioleoylglycerol; inhibited by threo-1-Phenyl-2-palmitoylamino-3-morpholino-1-propanol